PurR regulon
Lactobacillus plantarum WCFS1, RegPrecise 3

Biological process: Purine metabolism
Effector: 5-phosphoribosyl 1-pyrophosphate
Regulator family: PurR
Regulator locus tag: lp_0466
Regulog: PurR - Lactobacillaceae
Regulator type: Transcription factor
Regulation mode: repressor
Size: 17 genes in 5 operons
Method: comparative genomics reconstruction; positions are relative to the first gene's start codon

Regulated operons:
- purE-purK-purC-purS-purQ-purL-purF-purM-purN-purH-purD. Site: TAACACGAACATT at -104 (score 5). Genes: purE (lp_2729): Phosphoribosylaminoimidazole carboxylase catalytic subunit (EC 4.1.1.21); purK (lp_2728): Phosphoribosylaminoimidazole carboxylase ATPase subunit (EC 4.1.1.21); purC (lp_2727): Phosphoribosylaminoimidazole-succinocarboxamide synthase (EC 6.3.2.6); purS (lp_2726): Phosphoribosylformylglycinamidine synthase, PurS subunit (EC 6.3.5.3); purQ (lp_2725): Phosphoribosylformylglycinamidine synthase, glutamine amidotransferase subunit (EC 6.3.5.3); purL (lp_2724): Phosphoribosylformylglycinamidine synthase, synthetase subunit (EC 6.3.5.3); purF (lp_2723): Amidophosphoribosyltransferase (EC 2.4.2.14); purM (lp_2722): Phosphoribosylformylglycinamidine cyclo-ligase (EC 6.3.3.1); purN (lp_2721): Phosphoribosylglycinamide formyltransferase (EC 2.1.2.2); purH (lp_2720): IMP cyclohydrolase (EC 3.5.4.10) / Phosphoribosylaminoimidazolecarboxamide formyltransferase (EC 2.1.2.3); purD (lp_2719): Phosphoribosylamine--glycine ligase (EC 6.3.4.13).
- purB. Site: AAAACCGAATGTT at -201 (score 4.3). Genes: purB (lp_3269): Adenylosuccinate lyase (EC 4.3.2.2).
- purA-guaC. Sites: AAACACGAACATT at -280 (score 5.6); AGAGACGAACAAT at -239 (score 4.5); AAACAAGAACATT at -135 (score 5.1). Genes: purA (lp_3270): Adenylosuccinate synthetase (EC 6.3.4.4); guaC (lp_3271): GMP reductase (EC 1.7.1.7).
- pbuG. Site: AAACACGAACGTT at -57 (score 5.3). Genes: pbuG (lp_0848): Guanine/hypoxanthine permease.
- purR-glmU. Site: AGAAGCGAACGTT at 12 (score 4.3). Genes: purR (lp_0466): Purine metabolism transcriptional regulator PurR, PurR family; glmU (lp_0467): N-acetylglucosamine-1-phosphate uridyltransferase (EC 2.7.7.23) / Glucosamine-1-phosphate N-acetyltransferase (EC 2.3.1.157).
